Relations of Homo sapiens SMURF1 in PhosphoSitePlus, through Pathway Commons

SMURF1 has its phosphorylation controlled by MAPK3 [PMID 35654587].